fenvalerate
Oncorhynchus tshawytscha, Comparative Toxicogenomics Database, MeSH C017690

Fenvalerate results in increased expression of protein:
- HSP70, HSPD1 (PMID 15178118)

Fenvalerate affects the expression of mRNA:
- IL1B (PMID 18691654)

Fenvalerate results in decreased expression of mRNA:
- MX1 (PMID 18691654)
